Possible Homo sapiens genes, matched automatically to the figure's text: CAD, SKI, MYB, TRIO, COMT

Caption: Co-expression of genes involved in lignin formation across species. (A) Consensus co-expression network of lignin formation across seven plant species obtained from the NetworkComparer-tool from PlaNet (http://aranet.mpimp-golm.mpg.de/aranet/NetworkComparer). Co-expression network of following genes/probeset IDs were used: Arabidopsis, At2g37040; rice, LOC_Os02g41650; Medicago, Medtr1g076720; barley, Contig1805_s_at; poplar, PtpAffx.1672.3.A1_a_at; wheat, TaAffx.45277.1.S1_x_at. (B) Monolignol biosynthesis pathway (adopted from ). Arabidopsis genes present in the co-expression network of AtPAL1 were mapped on the pathway. Question marks indicate that the function of the respective genes has not been shown yet. The main routes for monolignol synthesis in dicots are highlighted in gray.
Paper: Co-expression of cell-wall related genes: new tools and insights. Colin Ruprecht, et al. Front Plant Sci. 2012;3:83. PMC3355730, F2
Pathway figure: Co-expression of genes involved in lignin formation across species
